N-(5Z,8Z,11Z,14Z)-eicosatetraenoyl-gamma-aminobutanoate (cpd37370) in ModelSEED biochemistry

formula C24H38NO3, charge -1; SMILES CCCCC/C=C\C/C=C\C/C=C\C/C=C\CCCC(=O)NCCCC(=O)[O-]; InChIKey JKUDIEXTAYKJNX-DOFZRALJSA-M

Synonyms: 4-{[(5Z,8Z,11Z,14Z)-icosa-5,8,11,14-tetraenoyl]amino}butanoate; N-[(5Z,8Z,11Z,14Z)-eicosatetraenoyl]-gamma-aminobutanoate; N-[(5Z,8Z,11Z,14Z)-eicosatetraenoyl]-gamma-aminobutyrate; N-[(5Z,8Z,11Z,14Z)-icosatetraenoyl]-gamma-aminobutanoate; N-[(5Z,8Z,11Z,14Z)-icosatetraenoyl]-gamma-aminobutyrate; N-arachidonoyl-GABA(1-); N-arachidonoyl-gamma-aminobutanoate; N-arachidonoyl-gamma-aminobutyrate

MetaCyc CPD-24664; ChEBI 132072

Consumed in:
- O2 + N-(5Z,8Z,11Z,14Z)-eicosatetraenoyl-gamma-aminobutanoate => N-(12S)-hydroperoxy-(5Z,8Z,10E,14Z)-eicosatetraenoyl-gamma-aminobutanoate (rxn52905)
- O2 + N-(5Z,8Z,11Z,14Z)-eicosatetraenoyl-gamma-aminobutanoate => N-(15S)-hydroperoxy-(5Z,8Z,11Z,13E)-eicosatetraenoyl-gamma-aminobutanoate (rxn52906)